Starch and sucrose metabolism in Pseudomonas putida
Subsystem of Nogales2020 - Genome-scale metabolic network of Pseudomonas putida (iJN1462) (BioModels BIOMD0000001093), a genome-scale metabolic model of Pseudomonas putida. It holds 3 reactions and 3 genes.
The model assigns no subsystems; reactions are grouped by the KEGG pathway of their KEGG reaction, so a group may be only a fragment of its pathway.

- D-Glucose 1-phosphate + H+ + UTP -> Diphosphate + UDPglucose in the cytosol. UTP-glucose-1-phosphate uridylyltransferase (irreversible) (EC 2.7.7.9, 2.7.7.64), encoded by galU [PP_3821].
- ATP + D-Glucose 1-phosphate + H+ -> ADPglucose + Diphosphate in the cytosol. Glucose-1-phosphate adenylyltransferase (EC 2.7.7.27), no gene assigned.
- Trehalose <-> Maltose in the cytosol. Maltose trehalose isomerase (EC 5.4.99.16), encoded by treSB [PP_4059] or treSA [PP_2918].

Genes: galU, treSB, treSA